Target: MMP9 (part 1 of 2)
Organism: Homo sapiens
Identifier: P14780
Protein name: Matrix metalloproteinase-9

Regulation collected from pathway and interaction resources:
1. CTNNB1 (Catenin beta-1) activates MMP9 [ACSN, Wang; PMID 15576399, 16039586, 17143292, 17306568, 17666529, 19619488, 19623618, 21151179, 21285352, 22290435, 22761862, 23343194]
2. LEF1 (Lymphoid enhancer-binding factor 1) activates MMP9 [ACSN, Wang; PMID 15576399, 16039586, 17143292, 17306568, 17666529, 19619488, 19623618, 21151179, 21285352, 22290435, 22761862, 23343194]
3. ETS1 (Protein C-ets-1) activates MMP9 [ACSN, Wang; PMID 10048576, 15111329, 15181457, 16079281, 16391805, 17615296, 19564415, 21041997, 21081489, 9157999]
4. TIMP1 (Metalloproteinase inhibitor 1) inhibits MMP9 [BioGRID, HINT, IntAct, Lit-BM-17, SIGNOR, Wang; PMID 10895974, 19010413, 24330623, 33961781, 36935521]
5. CXCL8 (Interleukin-8) activates MMP9 [HINT, HPRD, InnateDB, Wang; PMID 11023497, 17375198, 18660381]
6. AREG (Amphiregulin) activates MMP9 [HPRD, SPIKE, Wang; PMID 10389762, 16713569]
7. TGFB1 (Transforming growth factor beta-1 proprotein) activates MMP9 [Lit-BM-17, Wang; PMID 10652271, 25241761]
8. THBS1 (Thrombospondin-1) activates (majority of sources) or inhibits MMP9 [HINT, HPRD, KEGG, Wang; PMID 10900205, 11606713]
9. TIMP3 (Metalloproteinase inhibitor 3) inhibits MMP9 [HPRD, KEGG, SPIKE; PMID 11827795, 16189514]
10. A2M (Alpha-2-macroglobulin) inhibits MMP9 [SIGNOR; PMID 9344465]
11. CCR6 (C-C chemokine receptor type 6) activates MMP9 [SIGNOR; PMID 15652956]
12. CREBBP (Histone lysine acetyltransferase CREBBP) activates MMP9 [SPIKE; PMID 15894584]
13. ELANE (Neutrophil elastase) activates MMP9 [InnateDB, Wang; PMID 19506020]
14. FN1 (Fibronectin) activates MMP9 [HPRD, Wang; PMID 11134254]
15. GNRHR (Gonadotropin-releasing hormone receptor) inhibits MMP9 [SPIKE; PMID 17201186]
16. MMP26 (Matrix metalloproteinase-26) activates MMP9 [HPRD, HPRD-phos, Wang; PMID 12586837]
17. PLG (Plasminogen) activates MMP9 [HPRD, Wang; PMID 9360944]
18. PZP (Pregnancy zone protein) inhibits MMP9 [HPRD, SIGNOR; PMID 9344465]
19. RECK (Reversion-inducing cysteine-rich protein with Kazal motifs) inhibits MMP9 [HPRD, Wang; PMID 9789069]
20. Signalling regulators without a cited paper, each activates MMP9: ADORA3, ARF1, BMP2, CCL5, CD151, CD99, CDH2, CDK9, CRP, CSF2, CSF3, CTSD, CXCL12, CYBA, CYBB, EGF, EGFR, FGF2, FGFR1, FGFR2, FGFR3, FGFR4, FOS, HERPUD1, HMGA1, HMGB1, HSD11B1, IL17A, IL1A, IL1B, IL6, JUN, MAX, MIF, MMP14, MTDH, MYC, NCF1, NCF2, NCF4, NOX1, NOX3, PLAT, PRKCZ, RHOA, RPS6KB1, SAA1, SRC, STAT3, TGM2, TNF, TNFRSF11B, VEGFA [Wang]; NFKB1+RELA [KEGG-MEDICUS]
21. Signalling regulators without a cited paper, each inhibits MMP9: BMP4, CIITA, ELF3, FOSB, FOSL1, JUNB, MTA1, NDRG2, PPARG, SERPINA3, SIRT1, STAT1, TXLNG [Wang]; PRSS55, SPZ1 [KEGG]
22. NFKB1 complex induces transcription of MMP9 [DoRothEA-A, ExTRI, GEREDB, NTNU.Curated, TFactS, TRRUST; PMID 10359016, 10364303, 11060311, 11067938, 11376631, 11426939, 11498285, 12105194, 12130632, 12193473, 12618764, 12649266, 14600595, 14643899, 14755547, 14984207, 15086314, 15131058, 15169910, 15175338, 15536164, 15605368, 16014933, 16317118, 16554298, 16687076, 16732316, 16780951, 16816114, 17077165, 17121934, 17158602, 17174275, 17186550, 17244487, 17311279, 17382908, 17498959, 17669387, 17673602, 17828308, 17897957, 17916907, 17922642, 18056465, 18298869, 18357389, 18566231, 18567920, 18801463, 18843978, 19219072, 19303700, 19454280, 19539355, 19616091, 19616522, 19662350, 19670328, 19763735, 19783786, 19962414, 20082219, 20103608, 20332214, 20332461, 20638438, 21047770, 21134288, 21238464, 21468574, 21742938, 21963718, 22503731, 22587999, 22610349, 22658256, 22705584, 22962576, 22967049, 23161884, 23449973, 23969530, 24173318, 24755270, 7860222, 8226872, 9150367, 9500201, 9520415, 9679762, 9748266]
23. NFKB1+NFKB2 complex induces transcription of MMP9 [DoRothEA-A, ExTRI, GEREDB, NTNU.Curated, TFactS, TRRUST; PMID 10359016, 10364303, 11060311, 11067938, 11376631, 11426939, 11498285, 12105194, 12130632, 12193473, 12618764, 12649266, 14600595, 14643899, 14755547, 14984207, 15086314, 15131058, 15169910, 15175338, 15536164, 15605368, 16014933, 16317118, 16554298, 16687076, 16732316, 16780951, 16816114, 17077165, 17121934, 17158602, 17174275, 17186550, 17244487, 17311279, 17382908, 17498959, 17669387, 17673602, 17828308, 17897957, 17916907, 17922642, 18056465, 18298869, 18357389, 18566231, 18567920, 18801463, 18843978, 19219072, 19303700, 19454280, 19539355, 19616091, 19616522, 19662350, 19670328, 19763735, 19783786, 19962414, 20082219, 20103608, 20332214, 20332461, 20638438, 21047770, 21134288, 21238464, 21468574, 21742938, 21963718, 22503731, 22587999, 22610349, 22658256, 22705584, 22962576, 22967049, 23161884, 23449973, 23969530, 24173318, 24755270, 7860222, 8226872, 9150367, 9500201, 9520415, 9679762, 9748266]
24. NFKB1+REL complex induces transcription of MMP9 [DoRothEA-A, ExTRI, GEREDB, NTNU.Curated, TFactS, TRRUST; PMID 10359016, 10364303, 11060311, 11067938, 11376631, 11426939, 11498285, 12105194, 12130632, 12193473, 12618764, 12649266, 14600595, 14643899, 14755547, 14984207, 15086314, 15131058, 15169910, 15175338, 15536164, 15605368, 16014933, 16317118, 16554298, 16687076, 16732316, 16780951, 16816114, 17077165, 17121934, 17158602, 17174275, 17186550, 17244487, 17311279, 17382908, 17498959, 17669387, 17673602, 17828308, 17897957, 17916907, 17922642, 18056465, 18298869, 18357389, 18566231, 18567920, 18801463, 18843978, 19219072, 19303700, 19454280, 19539355, 19616091, 19616522, 19662350, 19670328, 19763735, 19783786, 19962414, 20082219, 20103608, 20332214, 20332461, 20638438, 21047770, 21134288, 21238464, 21468574, 21742938, 21963718, 22503731, 22587999, 22610349, 22658256, 22705584, 22962576, 22967049, 23161884, 23449973, 23969530, 24173318, 24755270, 7860222, 8226872, 9150367, 9500201, 9520415, 9679762, 9748266]
25. NFKB1+RELA complex induces transcription of MMP9 [DoRothEA-A, ExTRI, GEREDB, NTNU.Curated, TFactS, TRRUST; PMID 10359016, 10364303, 11060311, 11067938, 11376631, 11426939, 11498285, 12105194, 12130632, 12193473, 12618764, 12649266, 14600595, 14643899, 14755547, 14984207, 15086314, 15131058, 15169910, 15175338, 15536164, 15605368, 16014933, 16317118, 16554298, 16687076, 16732316, 16780951, 16816114, 17077165, 17121934, 17158602, 17174275, 17186550, 17244487, 17311279, 17382908, 17498959, 17669387, 17673602, 17828308, 17897957, 17916907, 17922642, 18056465, 18298869, 18357389, 18566231, 18567920, 18801463, 18843978, 19219072, 19303700, 19454280, 19539355, 19616091, 19616522, 19662350, 19670328, 19763735, 19783786, 19962414, 20082219, 20103608, 20332214, 20332461, 20638438, 21047770, 21134288, 21238464, 21468574, 21742938, 21963718, 22503731, 22587999, 22610349, 22658256, 22705584, 22962576, 22967049, 23161884, 23449973, 23969530, 24173318, 24755270, 7860222, 8226872, 9150367, 9500201, 9520415, 9679762, 9748266]
26. NFKB1+RELB complex induces transcription of MMP9 [DoRothEA-A, ExTRI, GEREDB, NTNU.Curated, TFactS, TRRUST; PMID 10359016, 10364303, 11060311, 11067938, 11376631, 11426939, 11498285, 12105194, 12130632, 12193473, 12618764, 12649266, 14600595, 14643899, 14755547, 14984207, 15086314, 15131058, 15169910, 15175338, 15536164, 15605368, 16014933, 16317118, 16554298, 16687076, 16732316, 16780951, 16816114, 17077165, 17121934, 17158602, 17174275, 17186550, 17244487, 17311279, 17382908, 17498959, 17669387, 17673602, 17828308, 17897957, 17916907, 17922642, 18056465, 18298869, 18357389, 18566231, 18567920, 18801463, 18843978, 19219072, 19303700, 19454280, 19539355, 19616091, 19616522, 19662350, 19670328, 19763735, 19783786, 19962414, 20082219, 20103608, 20332214, 20332461, 20638438, 21047770, 21134288, 21238464, 21468574, 21742938, 21963718, 22503731, 22587999, 22610349, 22658256, 22705584, 22962576, 22967049, 23161884, 23449973, 23969530, 24173318, 24755270, 7860222, 8226872, 9150367, 9500201, 9520415, 9679762, 9748266]
27. NFKB2 complex induces transcription of MMP9 [DoRothEA-A, ExTRI, GEREDB, NTNU.Curated, TFactS, TRRUST; PMID 10359016, 10364303, 11060311, 11067938, 11376631, 11426939, 11498285, 12105194, 12130632, 12193473, 12618764, 12649266, 14600595, 14643899, 14755547, 14984207, 15086314, 15131058, 15169910, 15175338, 15536164, 15605368, 16014933, 16317118, 16554298, 16687076, 16732316, 16780951, 16816114, 17077165, 17121934, 17158602, 17174275, 17186550, 17244487, 17311279, 17382908, 17498959, 17669387, 17673602, 17828308, 17897957, 17916907, 17922642, 18056465, 18298869, 18357389, 18566231, 18567920, 18801463, 18843978, 19219072, 19303700, 19454280, 19539355, 19616091, 19616522, 19662350, 19670328, 19763735, 19783786, 19962414, 20082219, 20103608, 20332214, 20332461, 20638438, 21047770, 21134288, 21238464, 21468574, 21742938, 21963718, 22503731, 22587999, 22610349, 22658256, 22705584, 22962576, 22967049, 23161884, 23449973, 23969530, 24173318, 24755270, 7860222, 8226872, 9150367, 9500201, 9520415, 9679762, 9748266]
28. NFKB2+REL complex induces transcription of MMP9 [DoRothEA-A, ExTRI, GEREDB, NTNU.Curated, TFactS, TRRUST; PMID 10359016, 10364303, 11060311, 11067938, 11376631, 11426939, 11498285, 12105194, 12130632, 12193473, 12618764, 12649266, 14600595, 14643899, 14755547, 14984207, 15086314, 15131058, 15169910, 15175338, 15536164, 15605368, 16014933, 16317118, 16554298, 16687076, 16732316, 16780951, 16816114, 17077165, 17121934, 17158602, 17174275, 17186550, 17244487, 17311279, 17382908, 17498959, 17669387, 17673602, 17828308, 17897957, 17916907, 17922642, 18056465, 18298869, 18357389, 18566231, 18567920, 18801463, 18843978, 19219072, 19303700, 19454280, 19539355, 19616091, 19616522, 19662350, 19670328, 19763735, 19783786, 19962414, 20082219, 20103608, 20332214, 20332461, 20638438, 21047770, 21134288, 21238464, 21468574, 21742938, 21963718, 22503731, 22587999, 22610349, 22658256, 22705584, 22962576, 22967049, 23161884, 23449973, 23969530, 24173318, 24755270, 7860222, 8226872, 9150367, 9500201, 9520415, 9679762, 9748266]
29. NFKB2+RELA complex induces transcription of MMP9 [DoRothEA-A, ExTRI, GEREDB, NTNU.Curated, TFactS, TRRUST; PMID 10359016, 10364303, 11060311, 11067938, 11376631, 11426939, 11498285, 12105194, 12130632, 12193473, 12618764, 12649266, 14600595, 14643899, 14755547, 14984207, 15086314, 15131058, 15169910, 15175338, 15536164, 15605368, 16014933, 16317118, 16554298, 16687076, 16732316, 16780951, 16816114, 17077165, 17121934, 17158602, 17174275, 17186550, 17244487, 17311279, 17382908, 17498959, 17669387, 17673602, 17828308, 17897957, 17916907, 17922642, 18056465, 18298869, 18357389, 18566231, 18567920, 18801463, 18843978, 19219072, 19303700, 19454280, 19539355, 19616091, 19616522, 19662350, 19670328, 19763735, 19783786, 19962414, 20082219, 20103608, 20332214, 20332461, 20638438, 21047770, 21134288, 21238464, 21468574, 21742938, 21963718, 22503731, 22587999, 22610349, 22658256, 22705584, 22962576, 22967049, 23161884, 23449973, 23969530, 24173318, 24755270, 7860222, 8226872, 9150367, 9500201, 9520415, 9679762, 9748266]
30. NFKB2+RELB complex induces transcription of MMP9 [DoRothEA-A, ExTRI, GEREDB, NTNU.Curated, TFactS, TRRUST; PMID 10359016, 10364303, 11060311, 11067938, 11376631, 11426939, 11498285, 12105194, 12130632, 12193473, 12618764, 12649266, 14600595, 14643899, 14755547, 14984207, 15086314, 15131058, 15169910, 15175338, 15536164, 15605368, 16014933, 16317118, 16554298, 16687076, 16732316, 16780951, 16816114, 17077165, 17121934, 17158602, 17174275, 17186550, 17244487, 17311279, 17382908, 17498959, 17669387, 17673602, 17828308, 17897957, 17916907, 17922642, 18056465, 18298869, 18357389, 18566231, 18567920, 18801463, 18843978, 19219072, 19303700, 19454280, 19539355, 19616091, 19616522, 19662350, 19670328, 19763735, 19783786, 19962414, 20082219, 20103608, 20332214, 20332461, 20638438, 21047770, 21134288, 21238464, 21468574, 21742938, 21963718, 22503731, 22587999, 22610349, 22658256, 22705584, 22962576, 22967049, 23161884, 23449973, 23969530, 24173318, 24755270, 7860222, 8226872, 9150367, 9500201, 9520415, 9679762, 9748266]
31. REL complex induces transcription of MMP9 [DoRothEA-A, ExTRI, GEREDB, NTNU.Curated, TFactS, TRRUST; PMID 10359016, 10364303, 11060311, 11067938, 11376631, 11426939, 11498285, 12105194, 12130632, 12193473, 12618764, 12649266, 14600595, 14643899, 14755547, 14984207, 15086314, 15131058, 15169910, 15175338, 15536164, 15605368, 16014933, 16317118, 16554298, 16687076, 16732316, 16780951, 16816114, 17077165, 17121934, 17158602, 17174275, 17186550, 17244487, 17311279, 17382908, 17498959, 17669387, 17673602, 17828308, 17897957, 17916907, 17922642, 18056465, 18298869, 18357389, 18566231, 18567920, 18801463, 18843978, 19219072, 19303700, 19454280, 19539355, 19616091, 19616522, 19662350, 19670328, 19763735, 19783786, 19962414, 20082219, 20103608, 20332214, 20332461, 20638438, 21047770, 21134288, 21238464, 21468574, 21742938, 21963718, 22503731, 22587999, 22610349, 22658256, 22705584, 22962576, 22967049, 23161884, 23449973, 23969530, 24173318, 24755270, 7860222, 8226872, 9150367, 9500201, 9520415, 9679762, 9748266]
32. RELA complex induces transcription of MMP9 [DoRothEA-A, ExTRI, GEREDB, NTNU.Curated, TFactS, TRRUST; PMID 10359016, 10364303, 11060311, 11067938, 11376631, 11426939, 11498285, 12105194, 12130632, 12193473, 12618764, 12649266, 14600595, 14643899, 14755547, 14984207, 15086314, 15131058, 15169910, 15175338, 15536164, 15605368, 16014933, 16317118, 16554298, 16687076, 16732316, 16780951, 16816114, 17077165, 17121934, 17158602, 17174275, 17186550, 17244487, 17311279, 17382908, 17498959, 17669387, 17673602, 17828308, 17897957, 17916907, 17922642, 18056465, 18298869, 18357389, 18566231, 18567920, 18801463, 18843978, 19219072, 19303700, 19454280, 19539355, 19616091, 19616522, 19662350, 19670328, 19763735, 19783786, 19962414, 20082219, 20103608, 20332214, 20332461, 20638438, 21047770, 21134288, 21238464, 21468574, 21742938, 21963718, 22503731, 22587999, 22610349, 22658256, 22705584, 22962576, 22967049, 23161884, 23449973, 23969530, 24173318, 24755270, 7860222, 8226872, 9150367, 9500201, 9520415, 9679762, 9748266]
33. RELA+RELB complex induces transcription of MMP9 [DoRothEA-A, ExTRI, GEREDB, NTNU.Curated, TFactS, TRRUST; PMID 10359016, 10364303, 11060311, 11067938, 11376631, 11426939, 11498285, 12105194, 12130632, 12193473, 12618764, 12649266, 14600595, 14643899, 14755547, 14984207, 15086314, 15131058, 15169910, 15175338, 15536164, 15605368, 16014933, 16317118, 16554298, 16687076, 16732316, 16780951, 16816114, 17077165, 17121934, 17158602, 17174275, 17186550, 17244487, 17311279, 17382908, 17498959, 17669387, 17673602, 17828308, 17897957, 17916907, 17922642, 18056465, 18298869, 18357389, 18566231, 18567920, 18801463, 18843978, 19219072, 19303700, 19454280, 19539355, 19616091, 19616522, 19662350, 19670328, 19763735, 19783786, 19962414, 20082219, 20103608, 20332214, 20332461, 20638438, 21047770, 21134288, 21238464, 21468574, 21742938, 21963718, 22503731, 22587999, 22610349, 22658256, 22705584, 22962576, 22967049, 23161884, 23449973, 23969530, 24173318, 24755270, 7860222, 8226872, 9150367, 9500201, 9520415, 9679762, 9748266]
34. RELB complex induces transcription of MMP9 [DoRothEA-A, ExTRI, GEREDB, NTNU.Curated, TFactS, TRRUST; PMID 10359016, 10364303, 11060311, 11067938, 11376631, 11426939, 11498285, 12105194, 12130632, 12193473, 12618764, 12649266, 14600595, 14643899, 14755547, 14984207, 15086314, 15131058, 15169910, 15175338, 15536164, 15605368, 16014933, 16317118, 16554298, 16687076, 16732316, 16780951, 16816114, 17077165, 17121934, 17158602, 17174275, 17186550, 17244487, 17311279, 17382908, 17498959, 17669387, 17673602, 17828308, 17897957, 17916907, 17922642, 18056465, 18298869, 18357389, 18566231, 18567920, 18801463, 18843978, 19219072, 19303700, 19454280, 19539355, 19616091, 19616522, 19662350, 19670328, 19763735, 19783786, 19962414, 20082219, 20103608, 20332214, 20332461, 20638438, 21047770, 21134288, 21238464, 21468574, 21742938, 21963718, 22503731, 22587999, 22610349, 22658256, 22705584, 22962576, 22967049, 23161884, 23449973, 23969530, 24173318, 24755270, 7860222, 8226872, 9150367, 9500201, 9520415, 9679762, 9748266]
35. REL+RELA complex induces transcription of MMP9 [DoRothEA-A, ExTRI, GEREDB, NTNU.Curated, TFactS, TRRUST; PMID 10359016, 10364303, 11060311, 11067938, 11376631, 11426939, 11498285, 12105194, 12130632, 12193473, 12618764, 12649266, 14600595, 14643899, 14755547, 14984207, 15086314, 15131058, 15169910, 15175338, 15536164, 15605368, 16014933, 16317118, 16554298, 16687076, 16732316, 16780951, 16816114, 17077165, 17121934, 17158602, 17174275, 17186550, 17244487, 17311279, 17382908, 17498959, 17669387, 17673602, 17828308, 17897957, 17916907, 17922642, 18056465, 18298869, 18357389, 18566231, 18567920, 18801463, 18843978, 19219072, 19303700, 19454280, 19539355, 19616091, 19616522, 19662350, 19670328, 19763735, 19783786, 19962414, 20082219, 20103608, 20332214, 20332461, 20638438, 21047770, 21134288, 21238464, 21468574, 21742938, 21963718, 22503731, 22587999, 22610349, 22658256, 22705584, 22962576, 22967049, 23161884, 23449973, 23969530, 24173318, 24755270, 7860222, 8226872, 9150367, 9500201, 9520415, 9679762, 9748266]
36. REL+RELB complex induces transcription of MMP9 [DoRothEA-A, ExTRI, GEREDB, NTNU.Curated, TFactS, TRRUST; PMID 10359016, 10364303, 11060311, 11067938, 11376631, 11426939, 11498285, 12105194, 12130632, 12193473, 12618764, 12649266, 14600595, 14643899, 14755547, 14984207, 15086314, 15131058, 15169910, 15175338, 15536164, 15605368, 16014933, 16317118, 16554298, 16687076, 16732316, 16780951, 16816114, 17077165, 17121934, 17158602, 17174275, 17186550, 17244487, 17311279, 17382908, 17498959, 17669387, 17673602, 17828308, 17897957, 17916907, 17922642, 18056465, 18298869, 18357389, 18566231, 18567920, 18801463, 18843978, 19219072, 19303700, 19454280, 19539355, 19616091, 19616522, 19662350, 19670328, 19763735, 19783786, 19962414, 20082219, 20103608, 20332214, 20332461, 20638438, 21047770, 21134288, 21238464, 21468574, 21742938, 21963718, 22503731, 22587999, 22610349, 22658256, 22705584, 22962576, 22967049, 23161884, 23449973, 23969530, 24173318, 24755270, 7860222, 8226872, 9150367, 9500201, 9520415, 9679762, 9748266]
37. FOSB+JUN complex induces transcription of MMP9 [DoRothEA-A, ExTRI, GEREDB, NTNU.Curated, TFactS, TRRUST; PMID 10364303, 10817568, 10935492, 11060311, 11429784, 11498285, 11774399, 12032150, 12566242, 12618764, 14643899, 14984207, 15319566, 15605368, 15708369, 15777790, 15949416, 16014933, 16148153, 16317118, 16357172, 16554298, 16795041, 16835221, 17114644, 17382908, 17570325, 17572495, 17669387, 17897957, 18357389, 18661553, 18809380, 18823944, 18976709, 19455716, 19801842, 19962414, 20082219, 20085585, 20131957, 20527725, 20529870, 20564512, 20638438, 20816750, 21047770, 21238464, 21468574, 21474819, 21496113, 21940623, 21963718, 22514284, 22514348, 22610349, 22658256, 22879913, 22962576, 23161884, 23176293, 23508111, 23720741, 23969530, 24173318, 24479681, 8226872, 9136992, 9150367, 9488041, 9500201]
38. FOSB+JUNB complex induces transcription of MMP9 [DoRothEA-A, ExTRI, GEREDB, NTNU.Curated, TFactS, TRRUST; PMID 10364303, 10817568, 10935492, 11060311, 11429784, 11498285, 11774399, 12032150, 12566242, 12618764, 14643899, 14984207, 15319566, 15605368, 15708369, 15777790, 15949416, 16014933, 16148153, 16317118, 16357172, 16554298, 16795041, 16835221, 17114644, 17382908, 17570325, 17572495, 17669387, 17897957, 18357389, 18661553, 18809380, 18823944, 18976709, 19455716, 19801842, 19962414, 20082219, 20085585, 20131957, 20527725, 20529870, 20564512, 20638438, 20816750, 21047770, 21238464, 21468574, 21474819, 21496113, 21940623, 21963718, 22514284, 22514348, 22610349, 22658256, 22879913, 22962576, 23161884, 23176293, 23508111, 23720741, 23969530, 24173318, 24479681, 8226872, 9136992, 9150367, 9488041, 9500201]
39. FOSB+JUND complex induces transcription of MMP9 [DoRothEA-A, ExTRI, GEREDB, NTNU.Curated, TFactS, TRRUST; PMID 10364303, 10817568, 10935492, 11060311, 11429784, 11498285, 11774399, 12032150, 12566242, 12618764, 14643899, 14984207, 15319566, 15605368, 15708369, 15777790, 15949416, 16014933, 16148153, 16317118, 16357172, 16554298, 16795041, 16835221, 17114644, 17382908, 17570325, 17572495, 17669387, 17897957, 18357389, 18661553, 18809380, 18823944, 18976709, 19455716, 19801842, 19962414, 20082219, 20085585, 20131957, 20527725, 20529870, 20564512, 20638438, 20816750, 21047770, 21238464, 21468574, 21474819, 21496113, 21940623, 21963718, 22514284, 22514348, 22610349, 22658256, 22879913, 22962576, 23161884, 23176293, 23508111, 23720741, 23969530, 24173318, 24479681, 8226872, 9136992, 9150367, 9488041, 9500201]
40. FOSL1+JUN complex induces transcription of MMP9 [DoRothEA-A, ExTRI, GEREDB, NTNU.Curated, TFactS, TRRUST; PMID 10364303, 10817568, 10935492, 11060311, 11429784, 11498285, 11774399, 12032150, 12566242, 12618764, 14643899, 14984207, 15319566, 15605368, 15708369, 15777790, 15949416, 16014933, 16148153, 16317118, 16357172, 16554298, 16795041, 16835221, 17114644, 17382908, 17570325, 17572495, 17669387, 17897957, 18357389, 18661553, 18809380, 18823944, 18976709, 19455716, 19801842, 19962414, 20082219, 20085585, 20131957, 20527725, 20529870, 20564512, 20638438, 20816750, 21047770, 21238464, 21468574, 21474819, 21496113, 21940623, 21963718, 22514284, 22514348, 22610349, 22658256, 22879913, 22962576, 23161884, 23176293, 23508111, 23720741, 23969530, 24173318, 24479681, 8226872, 9136992, 9150367, 9488041, 9500201]
41. FOSL1+JUNB complex induces transcription of MMP9 [DoRothEA-A, ExTRI, GEREDB, NTNU.Curated, TFactS, TRRUST; PMID 10364303, 10817568, 10935492, 11060311, 11429784, 11498285, 11774399, 12032150, 12566242, 12618764, 14643899, 14984207, 15319566, 15605368, 15708369, 15777790, 15949416, 16014933, 16148153, 16317118, 16357172, 16554298, 16795041, 16835221, 17114644, 17382908, 17570325, 17572495, 17669387, 17897957, 18357389, 18661553, 18809380, 18823944, 18976709, 19455716, 19801842, 19962414, 20082219, 20085585, 20131957, 20527725, 20529870, 20564512, 20638438, 20816750, 21047770, 21238464, 21468574, 21474819, 21496113, 21940623, 21963718, 22514284, 22514348, 22610349, 22658256, 22879913, 22962576, 23161884, 23176293, 23508111, 23720741, 23969530, 24173318, 24479681, 8226872, 9136992, 9150367, 9488041, 9500201]

Intercellular roles and location: ecm, ecm regulator, extracellular, intracellular, receptor, secreted, secreted enzyme, secreted peptidase
SIGNOR pathways: Chemokines PDAC
NetPath pathways: Advanced glycation end-products (AGE/RAGE)